Curated chemical-gene interactions, Comparative Toxicogenomics Database
Organism: Homo sapiens

The compound results in decreased expression of mRNA:
- MGMT (PMID 23543013)

The compound results in decreased expression of protein:
- MGMT (PMID 23543013)

The compound results in decreased methylation of promoter:
- MGMT (PMID 23543013)

The compound results in increased methylation of promoter:
- MGMT (PMID 23543013)

The compound affects the mutagenesis of:
- PIGA (PMID 37271276)

Interactions in context:
- HSPA1A gene SNP results in increased susceptibility to [[the compound results in increased abundance of Air Pollutants, Occupational] which results in increased abundance of Benzo(a)pyrene] (PMID 31730894)

Effects on cell and tissue processes:
- the compound affects DNA hypermethylation, in Bronchi, Epithelial Cells, Cell Line (PMID 23543013)
- the compound affects DNA hypomethylation, in Bronchi, Epithelial Cells, Cell Line (PMID 23543013)
- [[the compound results in increased abundance of Air Pollutants, Occupational] which results in increased abundance of Benzo(a)pyrene] which results in decreased learning or memory (PMID 31730894)
- the compound results in increased micronucleus organization, in Lymphocytes (PMID 37271276)
- the compound results in increased nuclear envelope budding, in Lymphocytes (PMID 37271276)
- [[the compound results in increased abundance of Air Pollutants, Occupational] which results in increased abundance of 1-hydroxypyrene] which affects regulation of DNA methylation, in Blood (PMID 29412867)
- [[the compound results in increased abundance of Air Pollutants, Occupational] which results in increased abundance of 2-naphthol] which affects regulation of heart rate, in Heart (PMID 23024753)
- [[the compound results in increased abundance of Air Pollutants, Occupational] which results in increased abundance of Benzo(a)pyrene] which results in decreased visual perception (PMID 31730894)

Compound: Coke (MeSH D003077)
